# Bitolterol mesylate (USAN)
KEGG drug D00684
Also called: Bitolterol mesilate (JAN); Tornalate (TN)

[Properties]
  Formula: C28H31NO5. CH4SO3
  Exact mass: 557.2083
  Mol weight: 557.66

[Efficacy]
  Bronchodilator, beta2-Adrenergic receptor agonist

[Targets]
  ADRB2

[Pathways of the targets]
  Calcium signaling pathway (hsa04020)
  cAMP signaling pathway (hsa04024)
  Neuroactive ligand-receptor interaction (hsa04080)

[Interactions]
  Drug interaction

[Class]
  Cardiovascular agent
  DG01456  Adrenergic receptor agonist
  DG01455  beta-Adrenergic receptor agonist
  DG01452  beta2-Adrenergic receptor agonist
  DG01951  Catecholamine adrenergic receptor agonist

[Classification]
  Anatomical Therapeutic Chemical (ATC) classification > R RESPIRATORY SYSTEM > R03 DRUGS FOR OBSTRUCTIVE AIRWAY DISEASES > R03A ADRENERGICS, INHALANTS > R03AC Selective beta-2-adrenoreceptor agonists > R03AC17 Bitolterol
  Drug groups > Cardiovascular agent > DG01456  Adrenergic receptor agonist > DG01455  beta-Adrenergic receptor agonist > DG01452  beta2-Adrenergic receptor agonist > DG01056  Bitolterol
  Drug groups > Cardiovascular agent > DG01951  Catecholamine adrenergic receptor agonist > DG01056  Bitolterol
  Target-based classification of drugs > G Protein-coupled receptors > Rhodopsin family > Adrenaline > ADRB2

[Comment]
  Phenethylamine derivative
  ATC code: R03AC17
  Chemical structure group: DG01056

[Cross-references]
  CAS: 30392-41-7
  PubChem: 7847750
  ChEBI: 3134
  LigandBox: D00684
  NIKKAJI: J369.213B
